Automatic matches of the figure's words to Homo sapiens gene names (unchecked): MALAT1, FER1L4, LOXL1-AS1, PVT1, DBH-AS1

Caption: LncRNAs in osteosarcoma via PI3K/Akt signaling pathway
Paper: Long noncoding RNAs in osteosarcoma via various signaling pathways. Jinming Han, et al. J Clin Lab Anal. 2020 Jun;34(6):e23317. PMC7307344, F1
Pathway figure: LncRNAs in osteosarcoma via PI3K/Akt signaling pathway
